# VTN signalling
Organism: Mus musculus
Source: CellChatDB v2

Ligand -> receptor pairs (+ joins subunits):
1. Vtn -> Itga8+Itgb1 (ecm-receptor; KEGG: mmu04512)
2. Vtn -> Itgav+Itgb1 (ecm-receptor; KEGG: mmu04512)
3. Vtn -> Itgav+Itgb3 (ecm-receptor; KEGG: mmu04512)
4. Vtn -> Itga2b+Itgb3 (ecm-receptor; KEGG: mmu04512)
5. Vtn -> Itgav+Itgb5 (ecm-receptor; KEGG: mmu04512)
6. Vtn -> Itgav+Itgb8 (ecm-receptor; KEGG: mmu04512)
7. Vtn -> Plaur (ecm-receptor; PMID 29222114)

Ligand-side genes: Vtn (Vitronectin)
Receptor genes: Itga2b (Integrin alpha-IIb); Itga8 (Integrin alpha-8); Itgav (Integrin alpha-V); Itgb1 (Integrin beta-1); Itgb3 (Integrin beta-3); Itgb5 (Integrin beta-5); Itgb8 (Integrin beta-8); Plaur (Urokinase plasminogen activator surface receptor)